NPC1: innate immunity interactions
Curated in InnateDB. Organism: Homo sapiens.

- Complex of 22 interactors (physical association). anti tag coimmunoprecipitation, epithelial cell, embryonic kidney cell line, PMID 21903422
- Complex of 28 interactors (physical association). anti tag coimmunoprecipitation, epithelial cell, embryonic kidney cell line, PMID 21903422